Pathway figure: Signaling pathways that can be inhibited to increase the radiation response of tumors
Paper: Modulating the tumor microenvironment to increase radiation responsiveness. Jayashree Karar, et al. Cancer Biol Ther. ;8(21):1994-2001. PMC3965173, Figure 1
Candidate Homo sapiens genes, from OCR of the figure and alias matching: PTEN, PDK1, BAD, MTOR, EGFR

Caption: Signaling pathways that can be inhibited to increase the radiation response of tumors. Activation of growth factor receptors including EGFR leads to upregulation of numerous downstream pathways. One of these, the PI3K/Akt pathway, has been implicated in radioresistance and in the regulation of hypoxia-inducible factor 1α (HIF-1α) and vascular endothelial growth factor (VEGF) expression. Inhibition of the PI3K/Akt pathway has been shown to increase the intrinsic radiosensitivity of cancer cells. However, recent evidence suggests that inhibition of the EGFR/PI3K/Akt pathway can also increase the extrinsic radiosensitivity of tumors by altering the tumor microenvironment, perhaps by improving blood flow and tumor oxygenation.
